Mapk8: innate immunity interactions
Curated in InnateDB. Organism: Mus musculus.

- Mapk8 physically associates with Gstp1 (physical association). coimmunoprecipitation, fibroblast, PMID 10064598